MNXR189018: Xanthosine 5'-phosphate exchange

Reaction: XMP (MNXM1104385) [side 1] = XMP (MNXM1104385) [side 2]
Mass and charge balanced. Transport between compartments.
Compounds:
- XMP (MNXM1104385; chebi:57464), C10H11N4O9P, charge -2, SMILES O=C1NC(=O)C2=C(N1)N([C@@H]1O[C@H](COP(=O)([O-])[O-])[C@@H](O)[C@H]1O)C=N2

The same reaction in each source database:
- BiGG EX_xmp_e (Xanthosine 5'-phosphate exchange): Xanthosine 5'-phosphate [model boundary] = Xanthosine 5'-phosphate [extracellular]
- BiGG XMPtex (XMP transport via diffusion (extracellular to periplasm)): Xanthosine 5'-phosphate [periplasm] = Xanthosine 5'-phosphate [extracellular]
- BiGG XMPtr (Transport of XMP): Xanthosine 5'-phosphate [cytosol] = Xanthosine 5'-phosphate [extracellular]
- ModelSEED rxn09380 (XMP transport via diffusion (extracellular to periplasm); XMP transport via diffusion; XMPtex): XMP [inside] = XMP [outside]
- VMH XMPtr: Xanthosine 5-phosphate [extracellular] => Xanthosine 5-phosphate [cytosol]
